Organism: Homo sapiens
Source: UniProt tissue, tissue

Members (5):
1. CCNI, CNPY2, DIRC1, GPRC5A, ST3GAL4

Category: Adult placenta